Histidine metabolism in Escherichia coli str. K-12 substr. DH10B
Subsystem of iECDH10B_1368, a genome-scale metabolic model of Escherichia coli str. K-12 substr. DH10B. It holds 1 reaction.

- H2O + Urocanate => 4-Imidazolone-5-propanoate in the cytosol. Urocanase (EC 4.2.1.49), no gene assigned. Rhea 13103, 13101; KEGG R02914; MetaNetX MNXR105150. Closed in the default model.